2 rubrofusarin B + NADPH + O2 + 3 H(+) = nigerone + NADP(+) + 2 H2O
Rhea reaction RHEA:62792

Participants:
- 2 x rubrofusarin B [rubrofusarin B(1−)]: CHEBI:145920; formula C16H13O5, charge -1; SMILES COc1cc(OC)c2c([O-])c3c(=O)cc(C)oc3cc2c1
- NADPH [NADPH(4−)]: CHEBI:57783; formula C21H26N7O17P3, charge -4; SMILES NC(=O)C1=CN([C@@H]2O[C@H](COP(=O)([O-])OP(=O)([O-])OC[C@H]3O[C@@H](n4cnc5c(N)ncnc54)[C@H](OP(=O)([O-])[O-])[C@@H]3O)[C@@H](O)[C@H]2O)C=CC1
- O2 [dioxygen]: CHEBI:15379; formula O2, charge 0; SMILES O=O
- 3 x H(+) [hydron]: CHEBI:15378; formula H, charge 1; SMILES [H+]
- nigerone: CHEBI:145950; formula C32H26O10, charge 0; SMILES COc1cc(OC)c2c(O)c3c(=O)cc(C)oc3c(-c3c4cc(OC)cc(OC)c4c(O)c4c(=O)cc(C)oc34)c2c1
- NADP(+) [NADP(3−)]: CHEBI:58349; formula C21H25N7O17P3, charge -3; SMILES NC(=O)c1ccc[n+]([C@@H]2O[C@H](COP(=O)([O-])OP(=O)([O-])OC[C@H]3O[C@@H](n4cnc5c(N)ncnc54)[C@H](OP(=O)([O-])[O-])[C@@H]3O)[C@@H](O)[C@H]2O)c1
- 2 x H2O [water]: CHEBI:15377; formula H2O, charge 0; SMILES O
Reaction SMILES (left to right): COC1=CC(OC)=C2C(=C1)C=C1OC(C)=CC(=O)C1=C2[O-].COC1=CC(OC)=C2C(=C1)C=C1OC(C)=CC(=O)C1=C2[O-].NC(=O)C1=CN([C@@H]2O[C@H](COP(=O)([O-])OP(=O)([O-])OC[C@H]3O[C@@H](N4C=NC5=C4N=CN=C5N)[C@H](OP(=O)([O-])[O-])[C@@H]3O)[C@@H](O)[C@H]2O)C=CC1.O=O.[H+].[H+].[H+]>>COC1=CC2=C(C(OC)=C1)/C(O)=C1/C(=O)C=C(C)O/C1=C2\C1=C2/O/C(C)=C\C(=O)/C2=C(\O)C2=C1C=C(OC)C=C2OC.NC(=O)C1=CC=C[N+]([C@@H]2O[C@H](COP(=O)([O-])OP(=O)([O-])OC[C@H]3O[C@@H](N4C=NC5=C4N=CN=C5N)[C@H](OP(=O)([O-])[O-])[C@@H]3O)[C@@H](O)[C@H]2O)=C1.[H]O[H].[H]O[H]
Status: approved, chemically balanced.

Enzymes curated in Swiss-Prot (1 proteins, 1 organisms):
- Aspergillus brasiliensis (strain CBS 101740 / IMI 381727 / IBT 21946): bfoB, Cytochrome P450 monooxygenase bfoB (A0A1L9URA0; physiological direction left-to-right; experimental; PMID:31067027)

Literature: PMID:31067027
